Florilenalin
KEGG compound C09453

Properties
- Formula: C15H20O4
- Exact mass: 264.1362
- Mol weight: 264.32

Classification
- Phytochemical compounds > Terpenoids > Sesquiterpenoids (C15) > Guaianolide

Cross-references
- CAS: 54964-49-7
- PubChem: 11644
- KNApSAcK: C00003286
- NIKKAJI: J13.065F
